alpha-D-ribose-1-phosphate 5-kinase (ADP)
KEGG ortholog K21056
EC: 2.7.1.212

Reactions catalysed:
  ADP + alpha-D-Ribose 1-phosphate <=> AMP + D-Ribose 1,5-bisphosphate (R11535)

Pathways:
  Pentose phosphate pathway (map00030)
  Metabolic pathways (map01100)

Modules:
  Pentose bisphosphate pathway (nucleoside degradation), archaea, nucleoside/NMP => 3-PGA/glycerone phosphate (M00968)

Functional classification:
  Enzymes > 2. Transferases > 2.7  Transferring phosphorus-containing groups > 2.7.1  Phosphotransferases with an alcohol group as acceptor > 2.7.1.212  alpha-D-ribose-1-phosphate 5-kinase (ADP)

Cross-references:
  COG: COG0524

References:
  Aono R et al. A pentose bisphosphate pathway for nucleoside degradation in Archaea. Nat Chem Biol 11:355-60 (2015) doi:10.1038/nchembio.1786
